Curated chemical-gene interactions, Comparative Toxicogenomics Database
Organism: Mus musculus

The compound results in increased expression of mRNA:
- Il12rb2 (PMID 12451176)

Interactions in context:
- 1H-(1,2,4)oxadiazolo(4,3-a)quinoxalin-1-one inhibits the reaction [the compound results in increased expression of IL12RB2 mRNA] (PMID 12451176)

Compound: NOC 18 (MeSH C093285)
